Monoacylglycerol acyltransferase pathway contributes to triacylglycerol synthesis in HepG2 cells
The monoacylglycerol acyltransferase pathway contributes to triacylglycerol synthesis in HepG2 cells. Pamela J. McFie, et al. Sci Rep. 2022;12:4943. PMC8943211, F7

MGAT2 has a role in the lipolysis/re-esterification of stored TG in hepatocytes. TG synthesis at the endoplasmic reticulum begins with glycerol 3-phosphate (G3P) from glycolysis or by the phosphorylation of glycerol by glycerol kinase (GK). G3P undergoes two successive acylation reactions first producing 1-acylglycerol 3-phosphate (LPA) and then phosphatidate (PA) which is dephosphorylated to 1,2-diacylglycerol (1,2-DG). DGAT catalyzes a third esterification reaction producing TG that is stored in cytosolic lipid droplets (LDs) and can subsequently be used for VLDL assembly. VLDL acquire their TG via the lipolysis/reesterification of preformed TG stored in LDs. Lipases hydrolyze LD TG generating 2-monoacylglycerol (2-MG). Monoacylglycerol acyltransferase-2 (MGAT2) uses this 2-MG as a substrate producing 1,2-DG and subsequently TG, which is utilized for VLDL assembly at the ER. Some glycerol is also likely generated from the complete hydrolysis of TG, which can re-enter the glycerol 3-phosphate pathway. GPAT, glycerol 3-phosphate acyltransferase; AGPAT, 1-acylglycerophosphate acyltransferase.

Candidate Homo sapiens genes, from OCR of the figure and alias matching: LPA, TG, MGAT2
